Organism: Caulobacterales
Source: RegPrecise 3
Regulator type: Transcription factor
Regulation mode: repressor
Genomes: Caulobacter crescentus CB15 (8 genes); Caulobacter sp. K31 (11 genes); Phenylobacterium zucineum HLK1 (6 genes); Caulobacter segnis ATCC 21756 (8 genes)
Most common sites: ACATAAAGATATCTTTATGT, GCATAAACATATCTTTATAT, ACATAAAGATATCTTTATGC, ACATAAAGAAATCTTTATAT, ATATAAAGAAATCCTTATGC, ACATAAACTTATCTTTATAT

Regulated gene orthologs, most conserved first:
- ahcY (Adenosylhomocysteinase (EC 3.3.1.1)): 4 of 4 genomes (CC0257, Caul_4623, PHZ_c0093, Cseg_0217)
- metF (5,10-methylenetetrahydrofolate reductase (EC 1.5.1.20)): 4 of 4 genomes (CC2140, Caul_3409, PHZ_c2651, Cseg_1280)
- metH2 (5-methyltetrahydrofolate--homocysteine methyltransferase (EC 2.1.1.13)): 4 of 4 genomes (CC2138, Caul_3407, PHZ_c2650, Cseg_1282)
- metH (5-methyltetrahydrofolate--homocysteine methyltransferase (EC 2.1.1.13)): 4 of 4 genomes (CC2137, Caul_3402, PHZ_c2649, Cseg_1283)
- metK (S-adenosylmethionine synthetase (EC 2.5.1.6)): 4 of 4 genomes (CC0050, Caul_0027, PHZ_c3448, Cseg_0024)
- sahR (Transcriptional regulator of methionine metabolism, ArsR family): 3 of 4 genomes (CC2141, Caul_3410, PHZ_c2652)
- metE (5-methyltetrahydropteroyltriglutamate--homocysteine methyltransferase (EC 2.1.1.14)): 1 of 4 genomes (CC0482)
- Caul_3406 (PIN domain protein): 1 of 4 genomes (Caul_3406)
- Caul_3405 (PIN domain protein): 1 of 4 genomes (Caul_3405)
- ddl (D-alanine--D-alanine ligase B (EC 6.3.2.4)): 1 of 4 genomes (Caul_3404)
- DUF1852 (Protein of unknown function DUF1852): 1 of 4 genomes (Cseg_1811)
- metE2 (methionine synthase): 1 of 4 genomes (Cseg_1810)

Regulog: SahR - Caulobacterales
Biological process: Methionine metabolism
Effector: S-adenosylhomocysteine
Regulator family: ArsR
